MNXR145086: glutamate--tRNA(Gln) ligase

Reaction: diphosphate + AMP + an L-glutamyl-[tRNAGlu] = ATP + a tRNAGln + L-glutamate
Not balanced or not checked.
Compounds:
- diphosphate (MNXM11; chebi:33019), HO7P2, charge -3, SMILES [H]OP(=O)([O-])OP(=O)([O-])[O-]
- AMP (MNXM728294; chebi:456215), C10H12N5O7P, charge -2, SMILES NC1=NC=NC2=C1N=CN2[C@@H]1O[C@H](COP(=O)([O-])[O-])[C@@H](O)[C@H]1O
- an L-glutamyl-[tRNAGlu] (MNXM731033; metacycM:Charged-GLT-tRNAs), C33H41N12O24P3*, charge -3, SMILES [*]OP(=O)([O-])OC[C@H]1O[C@@H](N2C=CC(N)=NC2=O)[C@H](O)[C@@H]1OP(=O)([O-])OC[C@H]1O[C@@H](N2C=CC(N)=NC2=O)[C@H](O)[C@@H]1OP(=O)([O-])OC[C@H]1O[C@@H](N2C=NC3=C(N)N=CN=C32)[C@H](OC(=O)[C@@H]([NH3+])CCC(=O)[O-])[C@@H]1O
- ATP (MNXM3; chebi:30616), C10H12N5O13P3, charge -4, SMILES NC1=NC=NC2=C1N=CN2[C@@H]1O[C@H](COP(=O)([O-])OP(=O)([O-])OP(=O)([O-])[O-])[C@@H](O)[C@H]1O
- a tRNAGln (MNXM71; metacycM:GLN-tRNAs), C28H34N11O21P3*, charge -3, SMILES [*]OP(=O)([O-])OC[C@H]1O[C@@H](N2C=CC(N)=NC2=O)[C@H](O)[C@@H]1OP(=O)([O-])OC[C@H]1O[C@@H](N2C=CC(N)=NC2=O)[C@H](O)[C@@H]1OP(=O)([O-])OC[C@H]1O[C@@H](N2C=NC3=C(N)N=CN=C32)[C@H](O)[C@@H]1O
- L-glutamate (MNXM741173; chebi:29985), C5H8NO4, charge -1, SMILES [NH3+][C@@H](CCC(=O)[O-])C(=O)[O-]
EC numbers: 6.1.1.24 (glutamate--tRNA(Gln) ligase)

The same reaction in each source database:
- MetaCyc RXN-9386: a tRNAGln + L-glutamate + ATP => an L-glutamyl-[tRNAGln] + AMP + diphosphate
